Organism: Halobacterium salinarum (strain ATCC 700922 / JCM 11081 / NRC-1) (Halobacterium halobium)

Sub-pathway: CO(2) and NH(3) from carbamoyl phosphate
Step 1 of 1: Carbamate kinase, gene arcC (VNG_6316G), UniProt Q48295, EC 2.7.2.2
  hydrogencarbonate + NH4(+) + ATP = carbamoyl phosphate + ADP + H2O + H(+) [RHEA:10152] PMID:8759859
  Location: Cytoplasm
  Function: Carbamate kinase involved in the arginine deiminase pathway of fermentative arginine utilization.

Pathway: carbamoyl phosphate degradation (metabolic intermediate metabolism) in Halobacterium salinarum (strain ATCC 700922 / JCM 11081 / NRC-1) (Halobacterium halobium).
